Organism: Helicobacter pylori
Category: Drug Action

Summary
Pixantrone is anaza-anthracenedione and DNA intercalator which inhibits topoisomerase II, used to treat patients with relapsed or refractory aggressive Non-Hodgkin B-cell Lymphomas Pixantrone inhibits DNA gyrase (topoisomerase II). DNA gyrase prevents supercoiling in bacterial DNA. The inhibition of DNA gyrase (topoisomerase II) and topoisomerase IV causes supercoiling of the bacterial DNA. This prevents DNA replication.

Proteins
DNA gyrase subunit A; DNA gyrase subunit B

Genes in the diagram
gyrA, gyrB

Compounds and other labels in the diagram
Inhibition; Magnesium

References
PMID 29126136, PMID 17483512, PMID 21905966

Pathway: Pixantrone Action Pathway (PW128555)